Reaction: H2O + Oxacillin <-> Substituted beta-amino acid (SABIO-RK)
MetaNetX Reaction: MNXR132798

Aeromonas hydrophila: beta-lactamase (EC 3.5.2.6), Q6X1Y9. Source: An overview of the kinetic parameters of class B beta-lactamases (PMID 8471035).
  - H2O + Oxacillin => Substituted beta-amino acid; rate law Michaelis-Menten; recombinant; pH 7, 30 °C; kcat/Km(Oxacillin) 3e+04 M^-1 s^-1, Km(Oxacillin) 2.5e-05 ± 3e-06 M, kcat 0.75 s^-1
Bacillus cereus: beta-lactamase (EC 3.5.2.6), P14488. Source: An overview of the kinetic parameters of class B beta-lactamases (PMID 8471035).
  - H2O + Oxacillin => Substituted beta-amino acid; rate law Michaelis-Menten; pH 6, 30 °C; Km(Oxacillin) 0.00175 ± 2e-05 M, kcat/Km(Oxacillin) 1.9e+05 M^-1 s^-1, kcat 325 s^-1
Burkholderia pseudomallei: beta-lactamase (EC 3.5.2.6), oxa-57 (Q6ZZZ2). Source: Functional characterization of OXA-57, a class D beta-lactamase from Burkholderia pseudomallei (PMID 15793160).
  - H2O + Oxacillin => Substituted beta-amino acid; recombinant; kcat/Km(Oxacillin) 3.02e+04 M^-1 s^-1, kcat 1.23 ± 0.2 s^-1, Km(Oxacillin) 4.07e-05 ± 6.1e-06 M
  - H2O + Oxacillin => Substituted beta-amino acid
  - Oxacillin + H2O => Substituted beta-amino acid
Citrobacter diversus: beta-lactamase (EC 3.5.2.6).
  - Oxacillin + H2O => Substituted beta-amino acid; rate law Michaelis-Menten; pH 7.2, 30 °C; kcat/Km(Oxacillin) 9e+05 ± 2e+05 M^-1 s^-1, Km(Oxacillin) 0.00023 ± 3e-05 M, concentration(Oxacillin) 0.001 to 0.002 M, kcat 206 ± 20 s^-1
  - H2O + Oxacillin => Substituted beta-amino acid; rate law Michaelis-Menten; pH 7.2, 30 °C; kcat 101 ± 5 s^-1, concentration(Oxacillin) 0.001 to 0.002 M, Km(Oxacillin) 0.0003 ± 2e-05 M, kcat/Km(Oxacillin) 3.3e+05 ± 4e+04 M^-1 s^-1
Escherichia coli: beta-lactamase (EC 3.5.2.6). Source: Kinetic properties of four plasmid-mediated AmpC beta-lactamases (PMID 16189104).
  - Oxacillin + H2O => Substituted beta-amino acid; rate law Michaelis-Menten; recombinant; pH 7, 30 °C; Km(Oxacillin) 9e-08 M, kcat/Km(Oxacillin) 5e+05 M^-1 s^-1, kcat 0.044 s^-1
  - Oxacillin + H2O => Substituted beta-amino acid; rate law Michaelis-Menten; recombinant; pH 7, 30 °C; kcat 0.18 s^-1, Km(Oxacillin) 1e-07 M, kcat/Km(Oxacillin) 1.8e+06 M^-1 s^-1
  - Oxacillin + H2O => Substituted beta-amino acid; rate law Michaelis-Menten; recombinant; pH 7, 30 °C; kcat/Km(Oxacillin) 4.5e+05 M^-1 s^-1, Km(Oxacillin) 2e-08 M, kcat 0.009 s^-1
  - Oxacillin + H2O => Substituted beta-amino acid; rate law Michaelis-Menten; recombinant; pH 7, 30 °C; kcat 0.015 s^-1, Km(Oxacillin) 6e-10 M, kcat/Km(Oxacillin) 2.5e+07 M^-1 s^-1
Morganella morganii: beta-lactamase (EC 3.5.2.6).
  - Oxacillin + H2O => Substituted beta-amino acid; rate law Michaelis-Menten; recombinant; pH 7, 30 °C; Km(Oxacillin) 3e-09 ± 3e-10 M, kcat 0.022 ± 0.001 s^-1, kcat/Km(Oxacillin) 7e+06 ± 3e+05 M^-1 s^-1
Serratia fonticola: beta-lactamase (EC 3.5.2.6), P80545. Source: Characterization and amino acid sequence analysis of a new oxyimino cephalosporin-hydrolyzing class A beta-lactamase from Serratia fonticola CUV (PMID 9300809).
  - H2O + Oxacillin => Substituted beta-amino acid; rate law Michaelis-Menten; recombinant; pH 7, 37 °C; kcat 105 s^-1, kcat/Km(Oxacillin) 2.5e+06 M^-1 s^-1, Km(Oxacillin) 4.2e-05 M
Shewanella algae: beta-lactamase (EC 3.5.2.6), blaOXA-55 (Q6VCW0). Source: Genetic and biochemical characterization of a chromosome-encoded carbapenem-hydrolyzing ambler class D beta-lactamase from Shewanella algae (PMID 15105119).
  - H2O + Oxacillin => Substituted beta-amino acid; recombinant; pH 7, 30 °C; kcat/Km(Oxacillin) 1e+04 M^-1 s^-1, Km(Oxacillin) 0.00039 M, kcat 5 s^-1
Stenotrophomonas maltophilia: beta-lactamase (EC 3.5.2.6), blaS (O51899). Source: An overview of the kinetic parameters of class B beta-lactamases (PMID 8471035).
  - Oxacillin + H2O => Substituted beta-amino acid; rate law Michaelis-Menten; pH 7, 35 °C; kcat 285 s^-1, Km(Oxacillin) 2.7e-05 ± 3e-06 M, kcat/Km(Oxacillin) 1.1e+07 M^-1 s^-1
Treponema pallidum: beta-lactamase (EC 3.5.2.6), TP_0574 (P29723). Source: A novel beta-lactamase activity from a penicillin-binding protein of Treponema pallidum and why syphilis is still treatable with penicillin (PMID 14747460).
  - Oxacillin + H2O => Substituted beta-amino acid; rate law Michaelis-Menten; recombinant; pH 7.4, 22 °C; kcat/Km(Oxacillin) 4e-06 ± 1e-06 M^-1 s^-1, Km(Oxacillin) 9.55e-05 M, concentration(unknown compound) 2e-08 M, concentration(Oxacillin) 2e-06 to 5e-05 M, kcat 3.7 ± 0.6 s^-1